(3-ethyl-2-methyl-quinolin-6-yl)-(4-methoxycyclohexyl)methanone methanesulfonate
Rattus norvegicus, Comparative Toxicogenomics Database, MeSH C502015

Interactions in context:
- (3-ethyl-2-methyl-quinolin-6-yl)-(4-methoxycyclohexyl)methanone methanesulfonate inhibits the reaction [Levodopa results in increased expression of PDYN mRNA] (PMID 19357321)
